Caption: Peroxidation of membrane lipids, predominantly phosphatidylinositole and phosphotidylethanolamine, represents the point of no return during ferroptosis that results in loss of NADPH abundance and synchronized regulated necrosis (SRN) in sensitive organs, such as the renal tubular compartment or the myocardium. Lipoxygenases (ALOX) mediate lipid peroxidation, predominantly and specifically of PIP2 and phosphatidylethanolamine (PE). The constitutively active function of glutathione peroxidase 4 (GPX4), a selenoenzyme that requires glutathione (GSH) to function, prevents lipid peroxidation. Ferroptosis may be triggered by inhibition of system Xc-minus, a cys/glu-antiporter in the plasma membrane by a lethal compound referred to as erastin. Inhibition of system Xc-minus functionally inhibits the activation of the GSH-synthase (GSSG), resulting in GSH depletion, dysfunction of GPX4 and ferroptosis. RSL3 induces ferroptosis directly by inhibition of GPX4, and certain nanoparticles are capable of inducing ALOX activation in vitro. Before lipid peroxidation occurs, it may be prevented by the ferrostatins liproxstatin, ferrostatin-1 (Fer-1), necrostatin-1 (Nec-1), and the novel compounds 16–86, XJB-5-131 and JP4-039. The latter carries intrinsic anti-necroptotic activity beyond its function as a ferrostatin. Ferroptosis accounts for the majority of tubular cell loss during acute kidney injury because of its mechanism of SRN that shuts down an entire functional unit, but ferroptosis may be triggered by any cell death that occurs in cells of the functional syncytium because of the preterminal loss of NADPH that occurs in all cell death pathways
Paper: Immunological consequences of kidney cell death. Maysa Sarhan, et al. Cell Death Dis. 2018 Feb;9(2):114. PMC5833784, F1
Pathway figure: Immunological consequences of kidney cell death
